Organism: Pyrenophora tritici-repentis (strain Pt-1C-BFP) (Wheat tan spot fungus) (Drechslera tritici-repentis)

Member: Cytoplasmic tRNA 2-thiolation protein 2, gene ncs2, UniProt B2W6W8
  Location: Cytoplasm
  Function: Plays a central role in 2-thiolation of mcm(5)S(2)U at tRNA wobble positions of tRNA(Lys), tRNA(Glu) and tRNA(Gln). May act by forming a heterodimer with ncs6 that ligates sulfur from thiocarboxylated urm1 onto the uridine of tRNAs at wobble position. Prior mcm(5) tRNA modification by the elongator complex is required for 2-thiolation. May also be involved in protein urmylation.
  Evidence for the pathway: by sequence model
Member: Ubiquitin-related modifier 1, gene urm1, UniProt B2WIC3
  Location: Cytoplasm
  Function: Acts as a sulfur carrier required for 2-thiolation of mcm(5)S(2)U at tRNA wobble positions of cytosolic tRNA(Lys), tRNA(Glu) and tRNA(Gln). Serves as sulfur donor in tRNA 2-thiolation reaction by being thiocarboxylated (-COSH) at its C-terminus by the MOCS3 homolog UBA4. The sulfur is then transferred to tRNA to form 2-thiolation of mcm(5)S(2)U. Prior mcm(5) tRNA modification by the elongator complex is required for 2-thiolation. Also acts as a ubiquitin-like protein (UBL) that is covalently conjugated via an isopeptide bond to lysine residues of target proteins such as AHP1. The thiocarboxylated form serves as substrate for conjugation and oxidative stress specifically induces the formation of UBL-protein conjugates.
  Evidence for the pathway: by sequence model

Pathway: 5-methoxycarbonylmethyl-2-thiouridine-tRNA biosynthesis (trna modification) in Pyrenophora tritici-repentis (strain Pt-1C-BFP) (Wheat tan spot fungus) (Drechslera tritici-repentis).
